Proposed mechanism for the antiproliferation by BITC
Nuclear factor-kappaB sensitizes to benzyl isothiocyanate-induced antiproliferation in p53-deficient colorectal cancer cells. N Abe, et al. Cell Death Dis. 2014 Nov;5(11):e1534. PMC4260753, Figure 6

Proposed mechanism for the antiproliferation by BITC. BITC activates NF-κB signaling pathway. p53 inhibits catalytic activity of IKKβ. Lower concentrations of BITC enhance the interaction between p65 and β-catenin, which blocks the binding of β-catenin to the TBE0 site (a positive cis element of the cyclin D1 promoter). BITC then inhibits cyclin D1 expression and cell growth in colorectal cancer cells

Possible Homo sapiens genes, matched automatically to the figure's text: CTNNB1, CHUK, CCND1, NFKBIA, IKBKB, IKBKG, NFKB1
